Organism: Pseudomonas aeruginosa PAO1
Source: PAMDB

## Reactions of these enzymes among the pathway's metabolites
1. L-glutamine + H2O => L-glutamate + ammonium; enzyme: probable glutamine amidotransferase (PA3459)
2. dGDP + Adenosine triphosphate => Adenosine diphosphate + dGTP + ADP; enzyme: Nucleoside diphosphate kinase (ndk)
3. dADP + Adenosine triphosphate => Adenosine diphosphate + dATP + ADP; enzyme: Nucleoside diphosphate kinase (ndk)
4. GDP + ATP => GTP + ADP; enzyme: Nucleoside diphosphate kinase (ndk)

## Proteins
Amidophosphoribosyltransferase (purF, PA3108); Phosphoribosylamine--glycine ligase (purD, PA4855); Phosphoribosylglycinamide formyltransferase (purN, PA0944); Phosphoribosylformylglycinamidine synthase (purL, PA3763); Phosphoribosylformylglycinamidine cyclo-ligase (purM, PA0945); Phosphoribosylaminoimidazole carboxylase ATPase subunit (purK, PA5425); Phosphoribosylaminoimidazole carboxylase catalytic subunit (purE, PA5426); Phosphoribosylaminoimidazole-succinocarboxamide synthase (purC, PA1013); Bifunctional purine biosynthesis protein purH (purH, PA4854); Adenylosuccinate synthetase (purA, PA4938); probable lyase (PA3517); probable lyase (PA3516); Adenylosuccinate lyase (purB, PA2629); Adenylate kinase (adk, PA3686); ATP synthase protein I (atpI, PA5561); ATP synthase subunit a (atpB, PA5560); ATP synthase subunit c (atpE, PA5559); ATP synthase subunit b (atpF, PA5558); ATP synthase subunit delta (atpH, PA5557); ATP synthase subunit alpha (atpA, PA5556); ATP synthase gamma chain (atpG, PA5555); ATP synthase subunit beta (atpD, PA5554); ATP synthase epsilon chain (atpC, PA5553); Flagellum-specific ATP synthase (fliI, PA1104); Inosine-5'-monophosphate dehydrogenase (guaB, PA3770); probable glutamine amidotransferase pauD1 (spuA, PA0297); probable glutamine amidotransferase (PA0531); probable glutamine amidotransferase (PA3459); GMP synthase [glutamine-hydrolyzing] (guaA, PA3769); Guanylate kinase (gmk, PA5336); Ribonucleoside-diphosphate reductase 1 subunit alpha (nrdA, PA1156); Ribonucleoside-diphosphate reductase 1 subunit beta (nrdB, PA1155); Nucleoside diphosphate kinase (ndk, PA3807)

## Metabolites
dGTP; dGDP; ammonium; GMP; NAD+; XMP; NADH; AMP; GTP; adenylo-succinate; GDP; dATP; dADP; IMP; 5-formamido-1-(5-phospho-D-ribosyl)-imidazole-4-carboxamide; fumarate; 5-amino-1-(5-phospho-D-ribosyl)imidazole-4-carboxamide; L-aspartate; 5%27-phosphoribosyl-4-(N-succinocarboxamide)-5-aminoimidazole; 5-amino-1-(5-phospho-D-ribosyl)imidazole-4-carboxylate; CO2; 5-amino-1-(5-phospho-beta-D-ribosyl)imidazole; 2-(formamido)-N1-(5-phospho-beta-D-ribosyl)acetamidine; 10-formyl-tetrahydrofolate; tetrahydrofolate; N2-formyl-N1-(5-phospho-beta-D-ribosyl)glycinamide; glycine; ATP; H+; ADP; phosphate; N1-(5-phospho-beta-D-ribosyl)glycinamide; L-glutamate; diphosphate; 5-phospho-beta-D-ribosylamine; 5-phospho-alpha-D-ribose+1-diphosphate; L-glutamine; H2O

Pathway: superpathway of purine nucleotides de novo biosynthesis I (PWY-841)